Organism: Mus musculus

Receptors in cell-cell communication lists:
1. Mpl (Thrombopoietin receptor): listed by Baccin 2020, Cain 2020, CellChatDB v2, CellTalkDB, ConnectomeDB2025, LIANA mouse consensus, NicheNet v1, Skelly 2018, Yuzwa 2016; [this ligand] signalling; secreted signaling; KEGG: mmu04060; inferred from the human pair; Cytokine; secreted ligand; curators' verdict: not expressed; PMID 10671297, 7534285, 37633268, 10495959, 9766811
2. Sirpb1a: listed by Cain 2020

Ligand: Thpo
Protein name: Thrombopoietin